A lipid-related gene of Macaca mulatta (LIPID MAPS Proteome Database).

GO function: transferase activity, transferring hexosyl groups (IEA)
GO process: lipid glycosylation (IEA)
GO component: integral component of Golgi membrane (IEA)
Domains: Ganglioside GM2 synthase; Glycosyltransferase 2-like; Nucleotide-diphospho-sugar transferases

Name of this entry: B4GALNT2, beta-1,4-N-acetyl-galactosaminyl transferase 2 (Macaca mulatta).